Glycine
Bos taurus, Comparative Toxicogenomics Database, MeSH D005998

Effects on cell and tissue processes:
- [Folic Acid affects amino acid biosynthetic process] which results in increased abundance of Glycine, in Plasma (PMID 17582128)
